Organism: Pseudomonas paraeruginosa (strain DSM 24068 / PA7) (Pseudomonas aeruginosa (strain PA7))

Sub-pathway: (S)-malate from isocitrate
Step 2 of 2: Malate synthase G, gene glcB (PSPA7_0585), UniProt A6UYU5, EC 2.3.3.9
  glyoxylate + acetyl-CoA + H2O = (S)-malate + CoA + H(+) [RHEA:18181]
  Cofactors: Mg(2+)
  Location: Cytoplasm
  Evidence for the pathway: by sequence model

Pathway: glyoxylate cycle (carbohydrate metabolism) in Pseudomonas paraeruginosa (strain DSM 24068 / PA7) (Pseudomonas aeruginosa (strain PA7)).
